Curated chemical-gene interactions, Comparative Toxicogenomics Database
Organism: Mus musculus

The compound affects the metabolism of protein:
- Keap1 (PMID 18785192)

The compound results in increased expression of protein:
- Srxn1 (PMID 27358234)

Interactions in context:
- the compound affects the localization of and results in increased activity of NFE2L2 protein (PMID 18785192)
- the compound inhibits the reaction [CD 437 results in increased cleavage of SP1 protein] (PMID 9343396)

Effects on cell and tissue processes:
- the compound affects cellular response to stress, in Skin, Cell Line, Tumor (PMID 3093479)

Compound: Iodoacetamide (MeSH D007460)
